dmrt2b (ZFIN:ZDB-GENE-080813-1)
GO-CAM causal activity model. Organism: Danio rerio.

Annotated activities:
- dmrt2b has DNA binding [direct assay: PMID 18358846]
- dmrt2b has DNA-binding transcription factor activity [direct assay: PMID 18358846]
- dmrt2b acts causally upstream of or within determination of left/right symmetry [mutant phenotype: PMID 19789708]
- dmrt2b acts causally upstream of or within muscle cell development [mutant phenotype: PMID 19789708]
- dmrt2b acts causally upstream of or within somitogenesis [mutant phenotype: PMID 19789708]
- dmrt2b acts causally upstream of or within pharyngeal system development [mutant phenotype: PMID 30341107]